EC 6.3.2.2: glutamate-cysteine ligase (BRENDA) (part 12 of 12)
Reaction: ATP + L-glutamate + L-cysteine = ADP + phosphate + gamma-L-glutamyl-L-cysteine

Protein in no activity in Entamoeba histolytica / no activity in Giardia sp.: studied in [Griffith 1999]

Protein in Leuconostoc kimchii KTCC 2386: gene gshA [Kim 2008]

Protein in Leuconostoc mesenteroides ATCC 8293: strain ATCC8293, gene gshA [Kim 2008]

Natural substrates and products in Actinobacillus pleuropneumoniae ATCC 55618: ATP + L-glutamate + L-cysteine -> ADP + phosphate + gamma-L-glutamyl-L-cysteine [Yang 2016]

References:
[Griffith 1999] Griffith, O.W.; Mulcahy, R.T. The enzymes of glutathione synthesis: gamma-glutamylcysteine synthetase (1999), Adv. Enzymol. Relat. Areas Mol. Biol., 73, 209-267.
[Kim 2008] Kim, E.K.; Cha, C.J.; Cho, Y.J.; Cho, Y.B.; Roe, J.H. Synthesis of gamma-glutamylcysteine as a major low-molecular-weight thiol in lactic acid bacteria Leuconostoc spp (2008), Biochem. Biophys. Res. Commun., 369, 1047-1051.
[Yang 2016] Yang, J.; Li, W.; Wang, D.; Wu, H.; Li, Z.; Ye, Q. Characterization of bifunctional L-glutathione synthetases from Actinobacillus pleuropneumoniae and Actinobacillus succinogenes for efficient glutathione biosynthesis (2016), Appl. Microbiol. Biotechnol., 100, 6279-6289 .